Ferrocytochrome c-553 (cpd19011) in ModelSEED biochemistry

KEGG C01071

Formed in:
- D-Lactate + 2 Ferricytochrome c-553 <=> Pyruvate + 2 Ferrocytochrome c-553 (rxn15020, EC 1.1.2.5)
- Formate + Ferricytochrome c-553 <=> CO2 + Ferrocytochrome c-553 (rxn39385)